Nasal-to-brain anatomical pathways
Research Progress on Nasal Delivery of siRNA Nanocarrier Systems for the Treatment of Neurodegenerative Diseases. Qingqing Huang, et al. Pharmaceutics. 2025 Nov;17(11). PMC12655281, F1

Schematic illustration of nasal-to-brain anatomical pathways. Intranasally administered siRNA nanocarriers can be transported to the brain via two major anatomical routes: (i) the olfactory pathway, where carriers cross the olfactory epithelium and reach the olfactory bulb, and (ii) the trigeminal pathway, where carriers penetrate the respiratory epithelium and are transported through trigeminal nerve branches. These pathways bypass the BBB and allow direct access to CNS tissue. Abbreviations: BBB, blood–brain barrier; CNS, central nervous system. [Created by Figdraw (www.figdraw.com, Accessed on: 12 September 2025), ID: ATROIdfdbb]
